Organism: Caulobacter vibrioides (strain NA1000 / CB15N) (Caulobacter crescentus)

Member: Probable peptidoglycan D,D-transpeptidase FtsI, gene ftsI (CCNA_02643), UniProt B8H0A0, EC 3.4.16.4
  Preferential cleavage: (Ac)2-L-Lys-D-Ala-|-D-Ala. Also transpeptidation of peptidyl-alanyl moieties that are N-acyl substituents of D-alanine.
  Location: Cell inner membrane; Single-pass membrane protein
  Evidence for the pathway: by similarity
Member: Probable peptidoglycan glycosyltransferase FtsW, gene ftsW (CCNA_02635), UniProt B8H092, EC 2.4.99.28
  [GlcNAc-(1->4)-Mur2Ac(oyl-L-Ala-gamma-D-Glu-L-Lys-D-Ala-D-Ala)](n)-di-trans,octa-cis-undecaprenyl diphosphate + beta-D-GlcNAc-(1->4)-Mur2Ac(oyl-L-Ala-gamma-D-Glu-L-Lys-D-Ala-D-Ala)-di-trans,octa-cis-undecaprenyl diphosphate = [GlcNAc-(1->4)-Mur2Ac(oyl-L-Ala-gamma-D-Glu-L-Lys-D-Ala-D-Ala)](n+1)-di-trans,octa-cis-undecaprenyl diphosphate + di-trans,octa-cis-undecaprenyl diphosphate + H(+) [RHEA:23708]
  Location: Cell inner membrane; Multi-pass membrane protein
  Evidence for the pathway: by similarity
Member: Phospho-N-acetylmuramoyl-pentapeptide-transferase, gene mraY (CCNA_02640), UniProt B8H097, EC 2.7.8.13
  UDP-N-acetyl-alpha-D-muramoyl-L-alanyl-gamma-D-glutamyl-meso-2,6-diaminopimeloyl-D-alanyl-D-alanine + di-trans,octa-cis-undecaprenyl phosphate = di-trans,octa-cis-undecaprenyl diphospho-N-acetyl-alpha-D-muramoyl-L-alanyl-D-glutamyl-meso-2,6-diaminopimeloyl-D-alanyl-D-alanine + UMP [RHEA:28386]
  Cofactors: Mg(2+)
  Location: Cell inner membrane; Multi-pass membrane protein
  Evidence for the pathway: by sequence model
Member: Biosynthetic peptidoglycan transglycosylase, gene mtgA (CCNA_00328), UniProt B8GYX9, EC 2.4.99.28
  [GlcNAc-(1->4)-Mur2Ac(oyl-L-Ala-gamma-D-Glu-L-Lys-D-Ala-D-Ala)](n)-di-trans,octa-cis-undecaprenyl diphosphate + beta-D-GlcNAc-(1->4)-Mur2Ac(oyl-L-Ala-gamma-D-Glu-L-Lys-D-Ala-D-Ala)-di-trans,octa-cis-undecaprenyl diphosphate = [GlcNAc-(1->4)-Mur2Ac(oyl-L-Ala-gamma-D-Glu-L-Lys-D-Ala-D-Ala)](n+1)-di-trans,octa-cis-undecaprenyl diphosphate + di-trans,octa-cis-undecaprenyl diphosphate + H(+) [RHEA:23708]
  Location: Cell inner membrane; Single-pass membrane protein
  Evidence for the pathway: by sequence model
Member: UDP-N-acetylglucosamine 1-carboxyvinyltransferase, gene murA (CCNA_02435), UniProt B8GZB1, EC 2.5.1.7
  phosphoenolpyruvate + UDP-N-acetyl-alpha-D-glucosamine = UDP-N-acetyl-3-O-(1-carboxyvinyl)-alpha-D-glucosamine + phosphate [RHEA:18681]
  Location: Cytoplasm
  Evidence for the pathway: by sequence model
Member: UDP-N-acetylenolpyruvoylglucosamine reductase, gene murB (CCNA_02628), UniProt B8H085, EC 1.3.1.98
  UDP-N-acetyl-alpha-D-muramate + NADP(+) = UDP-N-acetyl-3-O-(1-carboxyvinyl)-alpha-D-glucosamine + NADPH + H(+) [RHEA:12248]
  Cofactors: FAD
  Location: Cytoplasm
  Function: Cell wall formation.
  Evidence for the pathway: by sequence model
Member: UDP-N-acetylmuramate--L-alanine ligase, gene murC (CCNA_02629), UniProt B8H086, EC 6.3.2.8
  UDP-N-acetyl-alpha-D-muramate + L-alanine + ATP = UDP-N-acetyl-alpha-D-muramoyl-L-alanine + ADP + phosphate + H(+) [RHEA:23372]
  Location: Cytoplasm
  Evidence for the pathway: by sequence model
Member: UDP-N-acetylmuramoylalanine--D-glutamate ligase, gene murD (CCNA_02639), UniProt B8H096, EC 6.3.2.9
  UDP-N-acetyl-alpha-D-muramoyl-L-alanine + D-glutamate + ATP = UDP-N-acetyl-alpha-D-muramoyl-L-alanyl-D-glutamate + ADP + phosphate + H(+) [RHEA:16429]
  Location: Cytoplasm
  Evidence for the pathway: by sequence model
Member: UDP-N-acetylglucosamine--N-acetylmuramyl-(pentapeptide) pyrophosphoryl-undecaprenol N-acetylglucosamine transferase, gene murG (CCNA_02634), UniProt B8H091, EC 2.4.1.227
  di-trans,octa-cis-undecaprenyl diphospho-N-acetyl-alpha-D-muramoyl-L-alanyl-D-glutamyl-meso-2,6-diaminopimeloyl-D-alanyl-D-alanine + UDP-N-acetyl-alpha-D-glucosamine = di-trans,octa-cis-undecaprenyl diphospho-[N-acetyl-alpha-D-glucosaminyl-(1->4)]-N-acetyl-alpha-D-muramoyl-L-alanyl-D-glutamyl-meso-2,6-diaminopimeloyl-D-alanyl-D-alanine + UDP + H(+) [RHEA:31227]
  Location: Cell inner membrane; Peripheral membrane protein; Cytoplasmic side
  Function: Cell wall formation. Catalyzes the transfer of a GlcNAc subunit on undecaprenyl-pyrophosphoryl-MurNAc-pentapeptide (lipid intermediate I) to form undecaprenyl-pyrophosphoryl-MurNAc-(pentapeptide)GlcNAc (lipid intermediate II).
  Evidence for the pathway: by sequence model

Pathway: peptidoglycan biosynthesis (cell wall biogenesis) in Caulobacter vibrioides (strain NA1000 / CB15N) (Caulobacter crescentus).
